PI3K-AKT signaling pathway which was achieved by DAVID pathway analysis
Quantitative Analysis of Ubiquitinated Proteins in Human Pituitary and Pituitary Adenoma Tissues. Shehua Qian, et al. Front Endocrinol (Lausanne). 2019;10:328. PMC6540463, F3

The PI3K-AKT signaling pathway which was achieved by DAVID pathway analysis. The ubiquitinated proteins are shown by red stars.

Candidate Homo sapiens genes, from OCR of the figure and alias matching: MTOR, TSC2, RAC1, BCR, CD19, RBL2, PTEN, BAD, MDM2, BAS, PPIA
